ADAR deaminase activity is required to prevent EIF2AK2/PKR-mediated translation shutdown by endogenous double-stranded RNAs (Human).
GO-CAM causal activity model. Organism: Homo sapiens.

Steps, upstream to downstream:
1. double-stranded RNA adenosine deaminase activity, enabled by ADAR [PMID 29395325]
   occurs in: cytoplasm [PMID 7565688]
   part of: negative regulation of PKR/eIFalpha signaling [PMID 29395325]
   removes input for (-) step 2 (EIF2AK2 double-stranded RNA immune receptor activity) [PMID 29395325]
2. double-stranded RNA immune receptor activity, enabled by EIF2AK2 [PMID 9736623]
   occurs in: cytosol [PMID 26705305]
   part of: PKR/eIFalpha signaling [PMID 29395325]
   directly positively regulates (+) step 3 (EIF2AK2 eukaryotic translation initiation factor 2alpha kinase activity) [PMID 9736623]
3. eukaryotic translation initiation factor 2alpha kinase activity, enabled by EIF2AK2 [PMID 29395325]
   input: EIF2S1 [PMID 29395325]
   occurs in: cytosol [PMID 26705305]
   part of: PKR/eIFalpha signaling [PMID 29395325]
   directly negatively regulates (-) step 5 (EIF2S1 cap-dependent translation initiation factor activity) [PMID 29395325]
   directly positively regulates (+) step 4 (EIF2S1 IRES-mediated translation initiation factor activity) [PMID 29395325]
4. IRES-mediated translation initiation factor activity, enabled by EIF2S1 [PMID 16289705]
   occurs in: cytosol [GO_REF:0000024]
   part of: translational initiation (part of PKR/eIFalpha signaling) [PMID 16289705]
5. cap-dependent translation initiation factor activity, enabled by EIF2S1 [PMID 16289705]
   occurs in: cytosol [GO_REF:0000024]
   part of: translational initiation [PMID 16289705]

Gene products: ADAR, EIF2AK2, EIF2S1